CLSTN2 (Homo sapiens): relations recorded in Comparative Toxicogenomics Database
This database curates links between chemicals and genes. Its gene-to-gene pairs are inferred by rule, often only because both genes are linked to the same chemical, so the cited papers may not show a direct effect.

CLSTN2 has its expression controlled by INS [PMID 28628672]; NOG [PMID 27188386].
CLSTN2 is affected by 3-isobutyl-1-methyl-7H-xanthine [PMID 28628672]; CGP 52608 [PMID 28238834]; N(alpha)-methyl-L-tryptophan [PMID 31054353]; N-methyl-4-phenylpyridinium [PMID 24810058]; aflatoxin B1 [PMID 27153756, 30157460]; aristolochic acid A [PMID 33212167]; benzo[a]pyrene [PMID 27901495]; benzo[e]pyrene [PMID 30157460]; bisphenol A [PMID 28628672]; dexamethasone [PMID 28628672]; dorsomorphin [PMID 27188386]; doxorubicin [PMID 29803840]; fonofos [PMID 22847954]; formaldehyde [PMID 28937961]; indometacin [PMID 28628672]; lead(0) [PMID 28903495]; methapyrilene [PMID 30157460]; methylmercury chloride [PMID 28001369]; nickel atom [PMID 25583101]; panobinostat [PMID 26272509, 27188386]; parathion [PMID 22847954]; phenylmercury acetate [PMID 27188386]; sodium arsenite [PMID 28589171, 29301061]; terbufos [PMID 22847954]; trichostatin A [PMID 26272509, 27188386].
CLSTN2 is affected by triclosan [PMID 30510588]; valproic acid [PMID 23179753, 24383497, 25979313, 26272509, 27188386, 28001369].
CLSTN2 is in a complex with RORA.